# Pik3ca-Pik3r2 complex
Organism: Mus musculus
Source: CORUM 5.0

Subunits:
- Pik3ca
- Pik3r2